# Ancistrobrevine A
KEGG compound C12342

Properties
- Formula: C27H33NO4
- Exact mass: 435.241
- Mol weight: 435.5552

Cross-references
- PubChem: 582732
- ChEBI: 31212
- NIKKAJI: J842.385G
